Pathway: dTTP biosynthesis
Organism: Pediococcus pentosaceus (strain ATCC 25745 / CCUG 21536 / LMG 10740 / 183-1w)

Class: Pyrimidine metabolism

Member: Thymidylate synthase, gene thyA (PEPE_1070), UniProt Q03F96, EC 2.1.1.45
  dUMP + (6R)-5,10-methylene-5,6,7,8-tetrahydrofolate = 7,8-dihydrofolate + dTMP [RHEA:12104]
  Location: Cytoplasm
  Evidence for the pathway: by sequence model
